Organism: Fischerella ambigua (strain UTEX 1903)

Sub-pathway: geranyl diphosphate from dimethylallyl diphosphate and isopentenyl diphosphate
Step 1 of 1: Dimethylallyltranstransferase, gene ambP2, UniProt V5TF61, EC 2.5.1.1
  isopentenyl diphosphate + dimethylallyl diphosphate => (2E)-geranyl diphosphate + diphosphate [RHEA:22408] PMID:24180436
  Cofactors: Mg(2+)
  Function: Prenyltransferase involved in the biosynthesis of ambiguines, a family of hapalindole-type alkaloids (PubMed:24180436). Catalyzes the addition of isopentenyl diphosphate (IPP) onto dimethylallyl diphosphate (DMAPP) to form geranyl pyrophosphate (GPP) (PubMed:24180436). Cannot use farnesyl diphosphate (FPP) or geranylgeranyl diphosphate (GGPP) (PubMed:24180436).
  Evidence for the pathway: curator inference

Pathway: geranyl diphosphate biosynthesis (isoprenoid biosynthesis) in Fischerella ambigua (strain UTEX 1903).
